Molecular drivers regulating hair follicle fate specification and the initiation of its growth
Skin Development and Disease: A Molecular Perspective. Iasonas Dermitzakis, et al. Curr Issues Mol Biol. 2024 Aug;46(8). PMC11353016, F2

Molecular drivers regulating hair follicle fate specification and the initiation of its growth. Green-coloured cues represent the positive regulators, while red-coloured cues refer to the negative ones. BMPs: Bone morphogenetic proteins. Dkks: Dickkopf WNT signalling pathway inhibitors. Eda-A1: Ectodysplasin-A1. EdaR: Ectodysplasin A receptor. FGF20: Fibroblast growth factor 20. LEF1: Lymphoid enhancer binding factor 1. NF-κB: Nuclear factor kappa B. PDGFA: Platelet-derived growth factor A. SHH: Sonic Hedgehog. TGFβ2: Transforming growth factor beta 2. Created with BioRender.com

Automatic matches of the figure's words to Homo sapiens gene names (unchecked): EDAR, CTNNB1, LEF1, FGF20, SHH, TGFB2, PDGFA
